Reaction: NAD+ + H2O + Decanal <-> NADH + H+ + Decanoate (SABIO-RK)

Homo sapiens: aldehyde dehydrogenase (NAD+) (EC 1.2.1.3). Source: Kinetics and Specificity of Human Liver Aldehyde Dehydrogenases toward Aliphatic, Aromatic, and Fused Polycyclic Aldehydes (PMID 8605195).
  - NAD+ + Decanal + H2O => Decanoate + NADH + H+; tissue liver; pH 9.5, 25 °C; Km(Decanal) 2.9e-09 ± 4e-10 M, kcat 3.833 ± 0.2667 s^-1
Homo sapiens: aldehyde dehydrogenase (NAD+) (EC 1.2.1.3), ALDH2 (P05091). Source: Kinetics and Specificity of Human Liver Aldehyde Dehydrogenases toward Aliphatic, Aromatic, and Fused Polycyclic Aldehydes (PMID 8605195).
  - Decanal + H2O + NAD+ => H+ + NADH + Decanoate; tissue liver; pH 9.5, 25 °C; Km(Decanal) 2.2e-08 ± 3e-09 M, kcat 11.67 ± 0.5667 s^-1
Homo sapiens: long-chain-aldehyde dehydrogenase (EC 1.2.1.48). Source: Human liver fatty aldehyde dehydrogenase: microsomal localization, purification, and biochemical characterization (PMID 9133646).
  - NAD+ + H2O + Decanal => Decanoate + NADH; tissue liver; pH 9.8, 37 °C; concentration(unknown compound) 0.005 mg/ml, Vmax 0.001217 mol s^-1 g^-1, Vmax/Km(Decanal) 53.33 l g^-1 s^-1, Km(Decanal) 2.3e-05 M, concentration(Decanal) 0.0015 M
Mus musculus: aldehyde dehydrogenase [NAD(P)+] (EC 1.2.1.5), Aldh1a3 (Q9JHW9). Source: Characterization of retinaldehyde dehydrogenase 3 (PMID 16241904).
  - H2O + NAD+ + Decanal => NADH + Decanoate + H+; rate law Michaelis-Menten; recombinant; pH 8.5, 37 °C; concentration(unknown compound) 2e-09 to 2e-07 M, concentration(Decanal) 0 to 0.0001 M, concentration(NAD+) 0.0005 M, Km(Decanal) 6.5e-06 M, kcat 0.4 s^-1, kcat/Km(Decanal) 6.15e+04 M^-1 s^-1
Rattus norvegicus: aldehyde dehydrogenase (NAD+) (EC 1.2.1.3).
  - NAD+ + Decanal + H2O => Decanoate + NADH + H+; rate law Michaelis-Menten; pH 9.6, 25 °C; Km(Decanal) 7.3e-05 M, concentration(NAD+) 0.001 M, Vmax 2.033e-06 mol s^-1 g^-1
Rattus norvegicus: aldehyde dehydrogenase [NAD(P)+] (EC 1.2.1.5).
  - NAD+ + Decanal + H2O => Decanoate + NADH + H+; rate law Michaelis-Menten; pH 9.6, 25 °C; Vmax 7.167e-07 mol s^-1 g^-1, concentration(NAD+) 0.001 M, Km(Decanal) 0.000126 M